Compound: 3-Hydroxyhexadeca-4,6,8,10,12,14-hexaenoyl-[acp]
KEGG compound C21357
Also called: 3-Hydroxy-4,6,8,10,12,14-hexadecahexaenoyl-[acp]

## Properties
- Formula: C16H19O2SR

## Reactions
- 8 Malonyl-CoA + 7 NADPH + 7 H+ + Acyl-carrier protein <=> 3-Hydroxyhexadeca-4,6,8,10,12,14-hexaenoyl-[acp] + 8 CoA + 8 CO2 + 6 H2O + 7 NADP+ (R11435)
- 3-Hydroxyhexadeca-4,6,8,10,12,14-hexaenoyl-[acp] <=> 1,3,5,7,9,11,13-Pentadecaheptaene + CO2 + Acyl-carrier protein (R11436)

## Pathways
- Biosynthesis of enediyne antibiotics (map01059)
- Metabolic pathways (map01100)
- Biosynthesis of secondary metabolites (map01110)

## Cross-references
- PubChem: 319902592
